Induction of cell death by NO-ASA
Nitric oxide-donating aspirin induces apoptosis in human colon cancer cells through induction of oxidative stress. Jianjun Gao, et al. Proc Natl Acad Sci U S A. 2005 Nov 22;102(47):17207-17212. PMC1287992, F6

Induction of cell death by NO-ASA. The spacer part of NO-ASA reacts with GSH, depleting cell GSH levels and thus generating oxidative stress, which activates the intrinsic apoptosis pathway. Activation of caspase 3 cleaves β-catenin, leading to disruption of adherens junctions. NO-ASA also inhibits Wnt signaling; this effect is enhanced by caspase 3-induced cleavage of β-catenin. Changes in the expression of the many Wnt signaling-dependent genes, including cyclin D1, contribute to cell death. (Inset) Cell adherens junctions. Arrows, positive effect; T-shaped arrows, negative effect; dashed arrows, speculative effect.

Text mining of the figure suggests these Mus musculus genes: Cdh5, Br, Ccnd1
